Target: GJB2
Organism: Homo sapiens
Identifier: P29033
Protein name: Gap junction beta-2 protein

Regulation collected from pathway and interaction resources:
1. GJB6 (Gap junction beta-6 protein) activates GJB2 [HPRD, SPIKE; PMID 14595769, 19047647]
2. DNM2 (Dynamin-2) inhibits GJB2 [SIGNOR; PMID 25263585]
3. RTN4 (Reticulon-4) acts on GJB2 [CellTalkDB, EMBRACE, Fantom5, STRING, iTALK; PMID 32196115]
4. ZEB2 (Zinc finger E-box-binding homeobox 2) induces transcription of GJB2 [ORegAnno, DoRothEA confidence D; PMID 16314317]
5. Transcription factors without a cited paper, each regulates transcription of GJB2: ETV4 [HOCOMOCO, RegNetwork, TRED, DoRothEA confidence C]
6. hsa-miR-892a targets the mRNA of GJB2 [miRTarBase; PMID 33664589]
7. Binding partners, no direction known: CAV1 [HPRD, SPIKE; PMID 11980479, 16189514]; FBXO2 [SPIKE; PMID 15109709, 17494702]; GJB1 [HINT, HPRD, HuRI, SPIKE; PMID 9592087, 16189514]; GJB2 [DIP, HINT, IntAct; PMID 17551008, 19340074, 21094651, 26753910, 32320665, 35276081]; GJB3 [SPIKE; PMID 19050930]

Intercellular roles and location: cell surface, extracellular, gap junction, intracellular, peripheral, plasma membrane, transmembrane